Reaction: H+ + NADPH + Diphenyliodonium chloride <-> NADP+ + Reduced diphenyliodonium chloride (SABIO-RK)

Mycobacterium tuberculosis: ferredoxin---NADP+ reductase (EC 1.18.1.2), fprA (P9WIQ3). Source: Kinetic, spectroscopic and thermodynamic characterization of the Mycobacterium tuberculosis adrenodoxin reductase homologue FprA (PMID 12614197).
  - Diphenyliodonium chloride + NADPH + H+ => Reduced diphenyliodonium chloride + NADP+; 30 °C; concentration(Diphenyliodonium chloride) 0.0002 to 0.01 M, Km(Diphenyliodonium chloride) 0.0089 ± 0.0007 M, concentration(unknown compound) 7.8e-07 M, concentration(NADPH) 0.0002 M